# ecl2

Organism: Schizosaccharomyces pombe
Source: Gene Ontology annotations (PomBase)

Repressed targets (1):
- tor2 (SPBC216.07c), TORC1 serine/threonine protein kinase Tor2: target of protein serine/threonine kinase inhibitor activity, orthology, during or as part of negative regulation of TORC1 signaling

Regulator gene: SPBP35G2.16c, protein Ecl2
